Curated chemical-gene interactions, Comparative Toxicogenomics Database (part 48 of 72)
Organism: Homo sapiens

- [Air Pollutants results in increased abundance of the compound] which results in decreased expression of RBM43 mRNA (PMID 37586242, 38156290)
- [Air Pollutants results in increased abundance of the compound] which results in decreased expression of RBM45 mRNA (PMID 37586242)
- [Air Pollutants results in increased abundance of the compound] which results in decreased expression of RBM47 mRNA (PMID 38156290)
- [Air Pollutants results in increased abundance of the compound] which results in increased expression of RBM47 mRNA (PMID 37586242)
- [Vehicle Emissions results in increased abundance of the compound] which affects the expression of RBM47 mRNA (PMID 36877189)
- [[Gasoline co-treated with 1-Butanol] results in increased abundance of [the compound co-treated with Polycyclic Aromatic Hydrocarbons]] which results in decreased expression of RBM4B mRNA (PMID 29432896)
- [[Gasoline co-treated with isobutyl alcohol] results in increased abundance of [the compound co-treated with Polycyclic Aromatic Hydrocarbons]] which results in decreased expression of RBM5 mRNA (PMID 29432896)
- [Vehicle Emissions results in increased abundance of the compound] which results in decreased expression of RBM6 mRNA (PMID 36877189)
- [Air Pollutants results in increased abundance of the compound] which results in decreased expression of RBM7 mRNA (PMID 37586242)
- [[Gasoline co-treated with isobutyl alcohol] results in increased abundance of [the compound co-treated with Polycyclic Aromatic Hydrocarbons]] which results in decreased expression of RBMS1 mRNA (PMID 29432896)
- [Air Pollutants results in increased abundance of the compound] which results in decreased expression of RBMS2 mRNA (PMID 38156290)
- [Air Pollutants results in increased abundance of the compound] which results in decreased expression of RBMS3 mRNA (PMID 38156290)
- [Vehicle Emissions results in increased abundance of the compound] which results in increased expression of RBMS3 mRNA (PMID 36877189)
- [Air Pollutants results in increased abundance of the compound] which results in increased expression of RBP7 mRNA (PMID 38156290)
- [Air Pollutants results in increased abundance of the compound] which results in increased expression of RBPMS2 mRNA (PMID 38156290)
- [Air Pollutants results in increased abundance of the compound] which results in decreased expression of RBX1 mRNA (PMID 38156290)
- [Air Pollutants results in increased abundance of the compound] which results in decreased expression of RCAN2 mRNA (PMID 37586242)
- [[Vehicle Emissions results in increased abundance of the compound] which co-treated with Allergens] results in increased expression of RCC2 mRNA (PMID 38851342)
- [Air Pollutants results in increased abundance of the compound] which results in decreased expression of RCHY1 mRNA (PMID 37586242)
- [Air Pollutants results in increased abundance of the compound] which results in decreased expression of RCN2 mRNA (PMID 37586242)
- [Air Pollutants results in increased abundance of the compound analog] which results in decreased expression of RCN3 mRNA (PMID 38156290)
- [Air Pollutants results in increased abundance of the compound] which results in decreased expression of RCN3 mRNA (PMID 38156290)
- [Air Pollutants results in increased abundance of the compound] which results in increased expression of RCN3 mRNA (PMID 37586242)
- [[Gasoline co-treated with Ethanol] results in increased abundance of [the compound co-treated with Polycyclic Aromatic Hydrocarbons]] which results in decreased expression of RCOR3 mRNA (PMID 29432896)
- [Air Pollutants results in increased abundance of the compound] which results in decreased expression of RCSD1 mRNA (PMID 38156290)
- [Air Pollutants results in increased abundance of the compound analog] which results in decreased expression of RDH16 mRNA (PMID 38156290)
- [Air Pollutants results in increased abundance of the compound] which results in decreased expression of RDH16 mRNA (PMID 38156290)
- [Air Pollutants results in increased abundance of the compound] which affects the methylation of REC8 gene (PMID 38723642)
- [Air Pollutants results in increased abundance of the compound] which results in decreased expression of RECK mRNA (PMID 38156290)
- [Air Pollutants results in increased abundance of the compound] which results in decreased expression of RECQL mRNA (PMID 37586242)
- [[Gasoline co-treated with Ethanol] results in increased abundance of [the compound co-treated with Polycyclic Aromatic Hydrocarbons]] which results in decreased expression of RECQL mRNA (PMID 29432896)
- [Vehicle Emissions results in increased abundance of the compound] which results in increased expression of RECQL4 mRNA (PMID 36877189)
- [Air Pollutants results in increased abundance of the compound] which results in decreased expression of REEP3 mRNA (PMID 37586242)
- [Air Pollutants results in increased abundance of the compound] which results in decreased expression of REEP5 mRNA (PMID 37586242)
- [Air Pollutants results in increased abundance of the compound analog] which results in decreased expression of REEP6 mRNA (PMID 38156290)
- [Air Pollutants results in increased abundance of the compound] which results in decreased expression of REEP6 mRNA (PMID 38156290)
- 3-(4-methylphenylsulfonyl)-2-propenenitrile inhibits the reaction [the compound results in increased expression of and results in increased phosphorylation of RELA protein] (PMID 30354488)
- 3-(4-methylphenylsulfonyl)-2-propenenitrile inhibits the reaction [the compound results in increased expression of RELA protein] (PMID 31822346)
- 3-(4-methylphenylsulfonyl)-2-propenenitrile inhibits the reaction [the compound results in increased phosphorylation of RELA protein] (PMID 29979839, 39189708)
- 3-methyladenine inhibits the reaction [the compound results in increased expression of RELA protein] (PMID 28867211)
- 3-methyladenine inhibits the reaction [the compound results in increased expression of RELA protein modified form] (PMID 28867211)
- Acetylcysteine inhibits the reaction [the compound affects the localization of RELA protein] (PMID 25876056)
- Acetylcysteine inhibits the reaction [the compound results in increased phosphorylation of RELA protein] (PMID 28495310, 29329563, 32687961)
- [Air Pollutants results in increased abundance of the compound] which results in increased phosphorylation of RELA protein (PMID 29753072)
- CU-CPT22 inhibits the reaction [the compound results in increased expression of RELA mRNA] (PMID 39189708)
- CU-CPT22 inhibits the reaction [the compound results in increased phosphorylation of RELA protein] (PMID 39189708)
- dieckol inhibits the reaction [the compound results in increased expression of RELA protein] (PMID 33164846)
- diphlorethohydroxycarmalol inhibits the reaction [the compound results in increased expression of RELA protein] (PMID 32111060)
- dorsomorphin promotes the reaction [[Air Pollutants results in increased abundance of the compound] which results in increased phosphorylation of RELA protein] (PMID 29753072)
- epigallocatechin gallate inhibits the reaction [the compound results in increased phosphorylation of RELA protein] (PMID 31252129)
- Erlotinib Hydrochloride inhibits the reaction [the compound analog results in increased acetylation of RELA protein] (PMID 28101945)
- ethyl 6-(N-(2-chloro-4-fluorophenyl)sulfamoyl)cyclohex-1-ene-1-carboxylate inhibits the reaction [the compound results in increased expression of RELA mRNA] (PMID 39189708)
- ethyl 6-(N-(2-chloro-4-fluorophenyl)sulfamoyl)cyclohex-1-ene-1-carboxylate inhibits the reaction [the compound results in increased phosphorylation of RELA protein] (PMID 39189708)
- Fluticasone inhibits the reaction [the compound results in increased expression of RELA protein] (PMID 31822346)
- helenalin inhibits the reaction [the compound results in increased phosphorylation of RELA protein] (PMID 28495310)
- MK 2206 inhibits the reaction [the compound results in increased phosphorylation of RELA protein] (PMID 32687961)
- Oleic Acid inhibits the reaction [the compound results in increased phosphorylation of RELA protein] (PMID 38456238)
- the compound affects the localization of and results in increased activity of RELA protein (PMID 26507108)
- the compound results in increased activity of and results in increased phosphorylation of RELA protein (PMID 17265450)
- the compound results in increased expression of and results in increased phosphorylation of RELA protein (PMID 29787794, 30354488)
- the compound results in increased phosphorylation of and affects the localization of RELA protein (PMID 29329563)
- RELA protein promotes the reaction [the compound results in increased phosphorylation of STAT3 protein] (PMID 29329563)
- Resveratrol inhibits the reaction [the compound results in increased phosphorylation of RELA protein] (PMID 28495310)
- spautin-1 inhibits the reaction [the compound results in increased expression of RELA protein] (PMID 28867211)
- spautin-1 inhibits the reaction [the compound results in increased expression of RELA protein modified form] (PMID 28867211)
- [TAB2 mRNA affects the susceptibility to [Air Pollutants results in increased abundance of the compound]] which results in increased expression of RELA protein modified form (PMID 34331613)
- TNF protein inhibits the reaction [Fluticasone inhibits the reaction [the compound results in increased expression of RELA protein]] (PMID 31822346)
- [Air Pollutants results in increased abundance of the compound] which results in decreased expression of RELA-DT mRNA (PMID 38156290)
- [Air Pollutants results in increased abundance of the compound analog] which results in increased expression of RELB mRNA (PMID 38156290)
- [Air Pollutants results in increased abundance of the compound] which results in increased expression of RELB mRNA (PMID 38156290)
- [Vehicle Emissions results in increased abundance of the compound] which results in increased expression of RELB mRNA (PMID 38156290)
- [Air Pollutants results in increased abundance of the compound] which results in decreased expression of RENO1 mRNA (PMID 38156290)
- [Air Pollutants results in increased abundance of the compound] which results in increased expression of REPS1 mRNA (PMID 38156290)
- [Vehicle Emissions results in increased abundance of the compound] which results in decreased expression of REPS1 mRNA (PMID 36877189)
- [[Gasoline co-treated with isobutyl alcohol] results in increased abundance of [the compound co-treated with Polycyclic Aromatic Hydrocarbons]] which results in increased expression of RER1 mRNA (PMID 29432896)
- [Air Pollutants results in increased abundance of the compound] which results in increased expression of RERE mRNA (PMID 37586242)
- [[Gasoline co-treated with 1-Butanol] results in increased abundance of [the compound co-treated with Polycyclic Aromatic Hydrocarbons]] which results in increased expression of RERE mRNA (PMID 29432896)
- [Gasoline results in increased abundance of [the compound co-treated with Polycyclic Aromatic Hydrocarbons]] which results in increased expression of RERE mRNA (PMID 29432896)
- [Air Pollutants results in increased abundance of the compound] which results in decreased expression of RERG mRNA (PMID 26382838)
- [Vehicle Emissions results in increased abundance of the compound] which affects the expression of REST mRNA (PMID 36877189)
- [Vehicle Emissions results in increased abundance of the compound] which results in decreased expression of RETREG2 mRNA (PMID 36877189)
- [Air Pollutants results in increased abundance of the compound] which results in decreased expression of RETREG3 mRNA (PMID 37586242)
- [Air Pollutants results in increased abundance of the compound] which results in decreased expression of REV3L mRNA (PMID 37586242)
- [Vehicle Emissions results in increased abundance of the compound] which results in increased expression of REV3L mRNA (PMID 36877189)
- [[Gasoline co-treated with 1-Butanol] results in increased abundance of [the compound co-treated with Polycyclic Aromatic Hydrocarbons]] which results in decreased expression of REXO4 mRNA (PMID 29432896)
- [Air Pollutants results in increased abundance of the compound] which results in decreased expression of RFC1 mRNA (PMID 37586242)
- [Air Pollutants results in increased abundance of the compound] which results in decreased expression of RFC3 mRNA (PMID 37586242)
- [Air Pollutants results in increased abundance of the compound] which results in decreased expression of RFC4 mRNA (PMID 37586242)
- [[Gasoline co-treated with Ethanol] results in increased abundance of [the compound co-treated with Polycyclic Aromatic Hydrocarbons]] which results in decreased expression of RFC4 mRNA (PMID 29432896)
- [Air Pollutants results in increased abundance of the compound] which results in decreased expression of RFC5 mRNA (PMID 37586242)
- [Air Pollutants results in increased abundance of the compound] which results in decreased expression of RFK mRNA (PMID 37586242)
- [Air Pollutants results in increased abundance of the compound] which results in decreased expression of RFLNB mRNA (PMID 37586242)
- [Air Pollutants results in increased abundance of the compound] which results in increased expression of RFNG mRNA (PMID 38156290)
- [[Gasoline co-treated with 1-Butanol] results in increased abundance of [the compound co-treated with Polycyclic Aromatic Hydrocarbons]] which results in increased expression of RFNG mRNA (PMID 29432896)
- [[Gasoline co-treated with 1-Butanol] results in increased abundance of [the compound co-treated with Polycyclic Aromatic Hydrocarbons]] which results in decreased expression of RFTN1 mRNA (PMID 29432896)
- [[Gasoline co-treated with 1-Butanol] results in increased abundance of [the compound co-treated with Polycyclic Aromatic Hydrocarbons]] which results in decreased expression of RFX7 mRNA (PMID 29432896)
- [[Gasoline co-treated with isobutyl alcohol] results in increased abundance of [the compound co-treated with Polycyclic Aromatic Hydrocarbons]] which results in decreased expression of RFXANK mRNA (PMID 29432896)
- [Air Pollutants results in increased abundance of the compound analog] which results in increased expression of RFXAP mRNA (PMID 38156290)
- [Air Pollutants results in increased abundance of the compound] which results in increased expression of RGCC mRNA (PMID 37586242)
- [[Gasoline co-treated with 1-Butanol] results in increased abundance of [the compound co-treated with Polycyclic Aromatic Hydrocarbons]] which results in decreased expression of RGCC mRNA (PMID 29432896)
- [[Gasoline co-treated with Ethanol] results in increased abundance of [the compound co-treated with Polycyclic Aromatic Hydrocarbons]] which results in decreased expression of RGCC mRNA (PMID 29432896)
- [Gasoline results in increased abundance of [the compound co-treated with Polycyclic Aromatic Hydrocarbons]] which results in decreased expression of RGCC mRNA (PMID 29432896)
- [Air Pollutants results in increased abundance of the compound] which results in decreased expression of RGL1 mRNA (PMID 37586242)
- [[Gasoline co-treated with isobutyl alcohol] results in increased abundance of [the compound co-treated with Polycyclic Aromatic Hydrocarbons]] which results in decreased expression of RGL1 mRNA (PMID 29432896)
- [Gasoline results in increased abundance of [the compound co-treated with Polycyclic Aromatic Hydrocarbons]] which results in decreased expression of RGL1 mRNA (PMID 29432896)
- [Air Pollutants results in increased abundance of the compound] which results in decreased expression of RGMA mRNA (PMID 38156290)
- [Air Pollutants results in increased abundance of the compound analog] which results in decreased expression of RGMB-AS1 mRNA (PMID 38156290)
- [Air Pollutants results in increased abundance of the compound] which results in decreased expression of RGMB-AS1 mRNA (PMID 38156290)
- [Air Pollutants results in increased abundance of the compound] which results in decreased expression of RGN mRNA (PMID 38200189)
- [Air Pollutants results in increased abundance of the compound] which results in increased expression of RGPD5 mRNA (PMID 35653832)
- [Gasoline results in increased abundance of [the compound co-treated with Polycyclic Aromatic Hydrocarbons]] which results in increased expression of RGS12 mRNA (PMID 29432896)
- [Air Pollutants results in increased abundance of the compound] which results in decreased expression of RGS17 mRNA (PMID 37586242)
- [[Gasoline co-treated with isobutyl alcohol] results in increased abundance of [the compound co-treated with Polycyclic Aromatic Hydrocarbons]] which results in decreased expression of RGS17 mRNA (PMID 29432896)
- [Air Pollutants results in increased abundance of the compound] which results in decreased expression of RGS18 mRNA (PMID 38200189)
- [Air Pollutants results in increased abundance of the compound] which results in decreased expression of RGS2 mRNA (PMID 38200189)
- [Air Pollutants results in increased abundance of the compound] which results in increased expression of RGS2 mRNA (PMID 38156290)
- [Air Pollutants results in increased abundance of the compound] which results in increased expression of RGS20 mRNA (PMID 38156290)
- [[Gasoline co-treated with 1-Butanol] results in increased abundance of [the compound co-treated with Polycyclic Aromatic Hydrocarbons]] which results in increased expression of RGS20 mRNA (PMID 29432896)
- [[Gasoline co-treated with Ethanol] results in increased abundance of [the compound co-treated with Polycyclic Aromatic Hydrocarbons]] which results in increased expression of RGS20 mRNA (PMID 29432896)
- [[Gasoline co-treated with isobutyl alcohol] results in increased abundance of [the compound co-treated with Polycyclic Aromatic Hydrocarbons]] which results in increased expression of RGS20 mRNA (PMID 29432896)
- [Air Pollutants results in increased abundance of the compound] which results in increased expression of RGS3 mRNA (PMID 38156290)
- [Air Pollutants results in increased abundance of the compound] which results in decreased expression of RGS4 mRNA (PMID 37586242, 38156290)
- [[Gasoline co-treated with 1-Butanol] results in increased abundance of [the compound co-treated with Polycyclic Aromatic Hydrocarbons]] which results in increased expression of RGS4 mRNA (PMID 29432896)
- [Air Pollutants results in increased abundance of the compound analog] which results in increased expression of RGS5 mRNA (PMID 38156290)
- [Air Pollutants results in increased abundance of the compound] which results in increased expression of RGS5 mRNA (PMID 38156290)
- [[Vehicle Emissions results in increased abundance of the compound] which co-treated with Allergens] results in increased expression of RGS7BP mRNA (PMID 38851342)
- [Air Pollutants results in increased abundance of the compound analog] which results in increased expression of RHBDD1 mRNA (PMID 38156290)
- [Air Pollutants results in increased abundance of the compound] which results in increased expression of RHBDD1 mRNA (PMID 38156290)
- [Vehicle Emissions results in increased abundance of the compound] which results in decreased expression of RHBDD2 mRNA (PMID 36877189)
- [Air Pollutants results in increased abundance of the compound] which results in increased expression of RHBDF2 mRNA (PMID 38156290)
- [[Gasoline co-treated with isobutyl alcohol] results in increased abundance of [the compound co-treated with Polycyclic Aromatic Hydrocarbons]] which results in increased expression of RHEB mRNA (PMID 29432896)
- [Air Pollutants results in increased abundance of the compound analog] which results in increased expression of RHEBL1 mRNA (PMID 38156290)
- [Air Pollutants results in increased abundance of the compound] which results in increased expression of RHEBL1 mRNA (PMID 38156290)
- 2-methyl-2H-pyrazole-3-carboxylic acid (2-methyl-4-o-tolylazophenyl)amide inhibits the reaction [the compound results in decreased expression of RHNO1 mRNA] (PMID 28655636)
- [Air Pollutants results in increased abundance of the compound] which results in decreased expression of RHNO1 mRNA (PMID 37586242)
- oxidized-L-alpha-1-palmitoyl-2-arachidonoyl-sn-glycero-3-phosphorylcholine promotes the reaction [the compound affects the expression of RHOA mRNA] (PMID 17655762)
- the compound promotes the reaction [oxidized-L-alpha-1-palmitoyl-2-arachidonoyl-sn-glycero-3-phosphorylcholine affects the expression of RHOA mRNA] (PMID 17655762)
- [Air Pollutants results in increased abundance of the compound] which results in increased expression of RHOB mRNA (PMID 37586242)
- [[Gasoline co-treated with 1-Butanol] results in increased abundance of [the compound co-treated with Polycyclic Aromatic Hydrocarbons]] which results in increased expression of RHOB mRNA (PMID 29432896)
- [[Gasoline co-treated with isobutyl alcohol] results in increased abundance of [the compound co-treated with Polycyclic Aromatic Hydrocarbons]] which results in increased expression of RHOB mRNA (PMID 29432896)
- [Air Pollutants results in increased abundance of the compound] which results in decreased expression of RHOBTB1 mRNA (PMID 37586242)
- [[Vehicle Emissions results in decreased abundance of the compound] which co-treated with Allergens] results in decreased expression of RHOBTB1 mRNA (PMID 38851342)
- [[Vehicle Emissions results in decreased abundance of the compound] which co-treated with Allergens] results in increased expression of RHOBTB1 mRNA (PMID 38851342)
- [Air Pollutants results in increased abundance of the compound analog] which results in decreased expression of RHOBTB2 mRNA (PMID 38156290)
- [Air Pollutants results in increased abundance of the compound] which results in decreased expression of RHOBTB2 mRNA (PMID 38156290)
- [Air Pollutants results in increased abundance of the compound analog] which results in decreased expression of RHOBTB3 mRNA (PMID 38156290)
- [Air Pollutants results in increased abundance of the compound] which results in decreased expression of RHOBTB3 mRNA (PMID 38156290)
- [Air Pollutants results in increased abundance of the compound] which results in increased expression of RHOC mRNA (PMID 37586242)
- [[Gasoline co-treated with 1-Butanol] results in increased abundance of [the compound co-treated with Polycyclic Aromatic Hydrocarbons]] which results in increased expression of RHOD mRNA (PMID 29432896)
- [[Gasoline co-treated with Ethanol] results in increased abundance of [the compound co-treated with Polycyclic Aromatic Hydrocarbons]] which results in increased expression of RHOD mRNA (PMID 29432896)
- [Air Pollutants results in increased abundance of the compound] which results in decreased expression of RHOF mRNA (PMID 38156290)
- [[Gasoline co-treated with isobutyl alcohol] results in increased abundance of [the compound co-treated with Polycyclic Aromatic Hydrocarbons]] which results in decreased expression of RHOQ mRNA (PMID 29432896)
- [Air Pollutants results in increased abundance of the compound] which results in decreased expression of RHOT1 mRNA (PMID 37586242)
- [Air Pollutants results in increased abundance of the compound] which results in decreased expression of RHOV mRNA (PMID 38156290)
- [Air Pollutants results in increased abundance of the compound] which results in increased expression of RHOV mRNA (PMID 37586242)
- [Air Pollutants results in increased abundance of the compound] which results in increased expression of RHPN1 mRNA (PMID 37586242)
- [Vehicle Emissions results in increased abundance of the compound] which results in increased expression of RIC3 mRNA (PMID 36877189)
- 2-methyl-2H-pyrazole-3-carboxylic acid (2-methyl-4-o-tolylazophenyl)amide inhibits the reaction [the compound results in decreased expression of RIC8A mRNA] (PMID 28655636)
- [Air Pollutants results in increased abundance of the compound] which results in decreased expression of RIDA mRNA (PMID 37586242)
- [Air Pollutants results in increased abundance of the compound] which results in increased expression of RILPL1 mRNA (PMID 38156290)
- [Air Pollutants results in increased abundance of the compound] which results in decreased expression of RIMS4 mRNA (PMID 38156290)
- [Air Pollutants results in increased abundance of the compound] which results in decreased expression of RIN2 mRNA (PMID 38156290)
- [Air Pollutants results in increased abundance of the compound] which results in decreased expression of RINT1 mRNA (PMID 37586242)
- [Air Pollutants results in increased abundance of the compound] which results in increased expression of RINT1 mRNA (PMID 38156290)
- [Air Pollutants results in increased abundance of the compound] which results in decreased expression of RIOK1 mRNA (PMID 37586242)
- [Air Pollutants results in increased abundance of the compound] which results in decreased expression of RIOK2 mRNA (PMID 37586242)
- [Air Pollutants results in increased abundance of the compound] which results in increased expression of RIOK3 mRNA (PMID 38156290)
- [Air Pollutants results in increased abundance of the compound] which results in decreased expression of RIOX1 mRNA (PMID 37586242)
- [Air Pollutants results in increased abundance of the compound analog] which results in increased expression of RIOX2 mRNA (PMID 38156290)
- [Air Pollutants results in increased abundance of the compound] which results in increased expression of RIOX2 mRNA (PMID 38156290)
- [Air Pollutants results in increased abundance of the compound] which results in decreased expression of RIPK2 mRNA (PMID 37586242)
- [Air Pollutants results in increased abundance of the compound analog] which results in decreased expression of RIPK4 mRNA (PMID 38156290)
- [Air Pollutants results in increased abundance of the compound] which results in decreased expression of RIPK4 mRNA (PMID 38156290)
- [Air Pollutants results in increased abundance of the compound analog] which results in decreased expression of RIPOR2 mRNA (PMID 38156290)
- [Air Pollutants results in increased abundance of the compound] which results in decreased expression of RIPOR2 mRNA (PMID 38156290)
- [Air Pollutants results in increased abundance of the compound] which results in increased expression of RMC1 mRNA (PMID 38156290)
- [Air Pollutants results in increased abundance of the compound] which results in decreased expression of RMI1 mRNA (PMID 37586242)
- [Vehicle Emissions results in increased abundance of the compound] which results in increased expression of RMI1 mRNA (PMID 36877189)
- [Air Pollutants results in increased abundance of the compound] which results in decreased expression of RMI2 mRNA (PMID 37586242)
- [Vehicle Emissions results in increased abundance of the compound] which results in increased expression of RMP24 mRNA (PMID 36877189)
- [Air Pollutants results in increased abundance of the compound] which results in increased expression of RNASE1 mRNA (PMID 37586242)
- [[Vehicle Emissions results in decreased abundance of the compound] which co-treated with Allergens] results in increased expression of RNASE1 mRNA (PMID 38851342)
- [Air Pollutants results in increased abundance of the compound] which results in decreased expression of RNASE2 mRNA (PMID 38200189)
- [Air Pollutants results in increased abundance of the compound] which results in increased expression of RNASE7 mRNA (PMID 38156290)
- [Air Pollutants results in increased abundance of the compound] which results in decreased expression of RNASEH2A mRNA (PMID 37586242)
- [Air Pollutants results in increased abundance of the compound] which results in decreased expression of RNASET2 mRNA (PMID 38156290)
- [[Gasoline co-treated with isobutyl alcohol] results in increased abundance of [the compound co-treated with Polycyclic Aromatic Hydrocarbons]] which results in decreased expression of RNASET2 mRNA (PMID 29432896)
- [Air Pollutants results in increased abundance of the compound] which results in increased expression of RND1 mRNA (PMID 37586242)
- [Air Pollutants results in increased abundance of the compound] which results in decreased expression of RND2 mRNA (PMID 38156290)
- [Air Pollutants results in increased abundance of the compound analog] which results in decreased expression of RND3 mRNA (PMID 38156290)
- [Air Pollutants results in increased abundance of the compound] which results in decreased expression of RND3 mRNA (PMID 37586242, 38156290)
- [[Gasoline co-treated with 1-Butanol] results in increased abundance of [the compound co-treated with Polycyclic Aromatic Hydrocarbons]] which results in decreased expression of RND3 mRNA (PMID 29432896)
- oxidized-L-alpha-1-palmitoyl-2-arachidonoyl-sn-glycero-3-phosphorylcholine promotes the reaction [the compound affects the expression of RND3 mRNA] (PMID 17655762)
- the compound promotes the reaction [oxidized-L-alpha-1-palmitoyl-2-arachidonoyl-sn-glycero-3-phosphorylcholine affects the expression of RND3 mRNA] (PMID 17655762)
- [Vehicle Emissions results in increased abundance of the compound] which results in decreased expression of RND3 mRNA (PMID 38156290)
- [Air Pollutants results in increased abundance of the compound] which results in increased expression of RNF10 mRNA (PMID 38200189)
- [Air Pollutants results in increased abundance of the compound] which results in decreased expression of RNF11 mRNA (PMID 37586242)
- [Air Pollutants results in increased abundance of the compound] which results in decreased expression of RNF111 mRNA (PMID 37586242)
- [Air Pollutants results in increased abundance of the compound] which results in decreased expression of RNF114 mRNA (PMID 37586242)
- [Air Pollutants results in increased abundance of the compound] which results in decreased expression of RNF115 mRNA (PMID 37586242)
- [[Gasoline co-treated with 1-Butanol] results in increased abundance of [the compound co-treated with Polycyclic Aromatic Hydrocarbons]] which results in decreased expression of RNF115 mRNA (PMID 29432896)

Compound: Particulate Matter (MeSH D052638)
